Category: receptor
Organism: Homo sapiens
Source: CellTalkDB, functional category of intercellular communication

Members (679):
1. A1BG, ACKR1, ACKR2, ACKR3, ACKR4, ACVR1, ACVR1B, ACVR1C, ACVR2A, ACVR2B, ACVRL1, ADCY1, ADCY8, ADCY9, ADCYAP1R1, ADGRB2, ADGRE2, ADGRE5, ADGRG1, ADGRL1, ADGRL2, ADGRL4, ADGRV1, ADIPOR1, ADIPOR2, ADORA1, ADORA2A, ADORA2B, ADRA2A, ADRA2B, ADRB2, ADRB3, AGER, AGTR1, AGTR2, ALK, AMHR2, ANTXR1, APCDD1, APLNR, APLP1, APLP2, AQP5, AR, ASGR1, ASGR2, ATP6AP2, ATRN, AVPR1A, AVPR1B
2. AVPR2, AXL, BAMBI, BCAM, BDKRB1, BDKRB2, BMPR1A, BMPR1B, BMPR2, BOC, BRS3, C1QBP, C3AR1, C5AR1, C5AR2, CALCR, CALCRL, CCBE1, CCKAR, CCKBR, CCR1, CCR10, CCR2, CCR3, CCR4, CCR5, CCR6, CCR7, CCR8, CCR9, CCRL2, CD163, CD19, CD1A, CD2, CD200R1, CD209, CD22, CD247, CD27, CD28, CD300LF, CD33, CD36, CD3D, CD3G, CD4, CD40, CD44, CD46
3. CD47, CD5, CD53, CD63, CD68, CD69, CD72, CD74, CD79A, CD80, CD81, CD93, CDH2, CDH5, CDH7, CDON, CELSR2, CHRM1, CHRM3, CHRNA4, CHRNA7, CLEC10A, CLEC12A, CLEC4M, CMKLR1, CMKLR2, CNGA2, CNR1, CNR2, CNTFR, CNTN1, CNTNAP1, CNTNAP2, CR1, CR2, CRHR1, CRHR2, CRLF1, CSF1R, CSF2RA, CSF2RB, CSF3R, CSPG4, CTLA4, CX3CR1, CXCR1, CXCR2, CXCR3, CXCR4, CXCR5
4. CXCR6, DCBLD2, DCC, DDR1, DDR2, DPP4, DRD2, DRD4, DSG3, EDA2R, EDAR, EDNRA, EDNRB, EGFR, EPHA1, EPHA10, EPHA2, EPHA3, EPHA4, EPHA5, EPHA6, EPHA7, EPHA8, EPHB1, EPHB2, EPHB3, EPHB4, EPHB6, EPOR, ERBB2, ERBB3, ERBB4, ESR1, EZR, F2R, F2RL1, F2RL2, F2RL3, F3, FAS, FCER1A, FCGR1A, FCGR2A, FCRL4, FFAR2, FGFR1, FGFR2, FGFR3, FGFR4, FGFRL1
5. FLRT3, FLT1, FLT3, FLT4, FPR1, FPR2, FPR3, FSHR, FZD1, FZD10, FZD2, FZD3, FZD4, FZD5, FZD6, FZD7, FZD8, FZD9, GABBR2, GALR1, GALR2, GALR3, GAS1, GCGR, GFRA1, GFRA2, GFRA3, GFRA4, GFRAL, GHR, GHRHR, GHSR, GIPR, GLP1R, GLP2R, GLRA2, GNRHR, GP1BA, GP1BB, GP6, GP9, GPC1, GPC2, GPC4, GPC5, GPIHBP1, GPR151, GPR171, GPR182, GPR20
6. GPR25, GPR35, GPR37, GPR37L1, GPR39, GPR42, GPR75, GPR84, GPRC6A, GRIN2A, GRIN2B, GRIN2C, GRIN2D, GRM1, GRM3, GRM4, GRM5, GRM7, GRPR, GUCY2C, HAVCR2, HCRTR1, HCRTR2, HHIP, HJV, HMMR, HRH1, HRH2, HRH3, HRH4, HTR1A, HTR1B, HTR1D, HTR1E, HTR1F, HTR2A, HTR2B, HTR2C, HTR4, HTR5A, HTR6, HTR7, ICOS, IFITM1, IFNAR1, IFNAR2, IFNGR1, IFNGR2, IFNLR1, IGF1R
7. IGF2R, IGFLR1, IL10RA, IL10RB, IL11RA, IL12RB1, IL12RB2, IL13RA1, IL13RA2, IL15RA, IL17RA, IL17RB, IL17RC, IL17RE, IL18R1, IL18RAP, IL1R1, IL1R2, IL1RAP, IL1RAPL1, IL1RL1, IL1RL2, IL20RA, IL20RB, IL21R, IL22RA1, IL22RA2, IL23R, IL27RA, IL2RA, IL2RB, IL2RG, IL31RA, IL3RA, IL4R, IL5RA, IL6R, IL6ST, IL7R, IL9R, INSR, ITGA1, ITGA10, ITGA11, ITGA2, ITGA2B, ITGA3, ITGA4, ITGA5, ITGA6
8. ITGA7, ITGA8, ITGA9, ITGAD, ITGAE, ITGAL, ITGAM, ITGAV, ITGAX, ITGB1, ITGB2, ITGB3, ITGB4, ITGB5, ITGB6, ITGB7, ITGB8, IZUMO1R, KCNJ10, KDR, KIR2DL1, KIR2DL3, KIR2DL4, KIR3DL1, KIR3DL2, KISS1R, KIT, KLB, KLRB1, KLRC1, KLRC2, KLRD1, KLRF1, KLRF2, KLRG1, KLRG2, KLRK1, KREMEN1, KREMEN2, LAMP1, LAT, LDLR, LEPR, LGR4, LGR5, LGR6, LHCGR, LIFR, LILRA1, LILRA4
9. LILRB1, LILRB2, LINGO1, LMBR1L, LPAR1, LPAR2, LPAR3, LPAR4, LRP1, LRP10, LRP2, LRP4, LRP5, LRP6, LRP8, LRRC4, LRRC4C, LSR, LTBR, LYVE1, MAGED1, MARCO, MAS1, MC1R, MC2R, MC3R, MC4R, MC5R, MCAM, MCFD2, MCHR1, MCHR2, MERTK, MET, MFRP, MLNR, MPL, MRC2, MRGPRX1, MRGPRX2, MS4A4A, MST1R, MTNR1A, MTNR1B, MUC1, MUC5AC, MUC6, MUSK, MYLK, MYLK2
10. NCR3, NCSTN, NECTIN1, NECTIN2, NECTIN4, NEO1, NGFR, NMBR, NMUR1, NMUR2, NOTCH1, NOTCH2, NOTCH3, NOTCH4, NPBWR1, NPBWR2, NPFFR1, NPFFR2, NPR1, NPR2, NPR3, NPSR1, NPTN, NPTXR, NPY1R, NPY2R, NPY4R, NPY5R, NRCAM, NRP1, NRP2, NRSN1, NRXN1, NRXN2, NRXN3, NTRK1, NTRK2, NTRK3, NTSR1, NTSR2, OGFR, OLR1, OPRD1, OPRK1, OPRL1, OPRM1, OR1G1, OSMR, OXTR, P2RX7
11. P2RY12, PDCD1, PDGFRA, PDGFRB, PECAM1, PGLYRP1, PIGR, PILRA, PLA2R1, PLAUR, PLD1, PLD2, PLGRKT, PLPP6, PLXNA1, PLXNA2, PLXNA3, PLXNA4, PLXNB1, PLXNB2, PLXNB3, PLXNC1, PLXND1, PRLHR, PRLR, PROCR, PROKR1, PROKR2, PTCH1, PTCH2, PTGDR, PTGDR2, PTGER2, PTGER3, PTGER4, PTGIR, PTH1R, PTH2R, PTK7, PTPRB, PTPRC, PTPRF, PTPRG, PTPRK, PTPRM, PTPRS, PTPRU, PTPRZ1, PVR, QRFPR
12. RACK1, RAMP1, RAMP2, RAMP3, RECK, RET, RHAG, RHBDF2, RHBDL2, RIPK1, ROBO1, ROBO2, ROBO4, ROR1, ROR2, RPSA, RTN4R, RTN4RL1, RXFP1, RXFP2, RXFP3, RXFP4, RXRA, RYK, RYR1, RYR2, S1PR1, S1PR3, S1PR4, S1PR5, SCARA5, SCARB1, SCARF1, SCTR, SCUBE2, SDC1, SDC2, SDC3, SELL, SELP, SIGIRR, SIGLEC10, SIRPA, SLC4A11, SLC6A19, SMAP1, SMO, SORCS2, SPN, SSTR1
13. SSTR2, SSTR3, SSTR4, SSTR5, STAB2, STRA6, TACR1, TACR2, TACR3, TBXA2R, TECTA, TECTB, TEK, TFR2, TFRC, TGFBR1, TGFBR2, TGFBR3, THBD, THY1, TIE1, TLR1, TLR2, TLR4, TLR5, TLR6, TLR7, TLR9, TMED5, TMEM219, TMEM67, TNFRSF10A, TNFRSF10B, TNFRSF10C, TNFRSF10D, TNFRSF11A, TNFRSF11B, TNFRSF12A, TNFRSF13B, TNFRSF13C, TNFRSF14, TNFRSF17, TNFRSF18, TNFRSF19, TNFRSF1A, TNFRSF1B, TNFRSF21, TNFRSF25, TNFRSF4, TNFRSF6B
14. TNFRSF8, TNFRSF9, TPO, TREM2, TRHR, TRPC3, TRPC5, TRPM2, TRPM3, TRPV1, TRPV6, TSHR, TSPAN1, TSPAN10, TSPAN12, TSPAN15, TSPAN17, TYRO3, UNC5A, UNC5B, UNC5C, UNC5D, UTS2R, VANGL2, VIPR1, VIPR2, VLDLR, VSIR, XCR1